Pathway figure: Signaling pathways of chronic kidney diseases, implications for therapeutics
Paper: Signaling pathways of chronic kidney diseases, implications for therapeutics. Qian Yuan, et al. Signal Transduct Target Ther. 2022;7:182. PMC9184651, F4
Possible Homo sapiens genes, matched automatically to the figure's text: NOX4, SMAD2, SMAD3, CXCR4, CTNNB1
Possible Mus musculus genes, matched automatically to the figure's text: Nox4, Smad2, Smad3, Cxcr4, Ctnnb1

Caption: Key signaling pathways mediated oxidative stress. NOXs are core enzymes mediated oxidants production. Nox4 is upregulated in the kidney by Ang II and TGF-β pathways or by oxidation end products AOPP. Upregulated Nox4 induces excessive ROS accumulation and activates downstream pathways including ERK, mTORC, PKB, and MAPK signaling. Excessive ROS activates the NF-κB pathway, inducing chronic inflammation and renal fibrosis by upregulating the expression of CXCR4 and β-catenin. As positive feedback, NF-κB activation increased the expression of NOX and NOS to create more ROS. Downregulation of the SIRT family inhibits Nrf2, which is a positive regulator of antioxidant proteins and an inhibitor of NF-κB. The reduction of antioxidants increases the expression of ASK1 that activates the p38 and JNK. Red fonts in brackets are inhibitors. NOX nicotinamide adenine dinucleotide phosphate (NADPH) oxidase, NOS nitric oxide synthase, Ang II angiotensin II, TGF-β transforming growth factor-β, ROS reactive oxygen species, AOPP advanced oxidation protein products RAGE receptor of advanced glycation end products, ERK extracellular regulated protein kinases, mTORC mammalian target of rapamycin complex, PKB protein kinase B, MAPK mitogen-activated protein kinase, NF-κB nuclear factor kappa-B, SIRT sirtuins, Nrf2 nuclear factor erythroid 2-related factor 2
